Reaction: beta-(5-pyrimidinyl)-alanine <-> Unknown + NH3 (SABIO-RK)

Petroselinum crispum: phenylalanine ammonia-lyase (EC 4.3.1.24).
  beta-(5-pyrimidinyl)-alanine => Unknown + NH3; recombinant; pH 8.8, 30 °C; concentration(beta-(5-pyrimidinyl)-alanine) 5e-05 to 0.01 M, Km(beta-(5-pyrimidinyl)-alanine) 0.0042 M